Text mining of the figure suggests these Homo sapiens genes: DAO, FEA, CA1, EGFR, NEK2, MOS, NPAT, TAB2, NLK, AR

Caption: Thirteen TFs included in the 117 HRG-regulated TF list involved in the MAPK signaling pathway and are highlighted in red. Note that since Elk-1 appears twice in the figure (downstream of classical MAP kinase pathway and JNK and p38 MAP kinase pathway), 14 boxes are highlighted.
Paper: Integrative Genome-Wide Expression Analysis Bears Evidence of Estrogen Receptor-Independent Transcription in Heregulin-Stimulated MCF-7 Cells. Takeshi Nagashima, et al. PLoS One. 2008;3(3):e1803. PMC2266794, F4
Pathway figure: Integrative Genome-Wide Expression Analysis Bears Evidence of Estrogen Receptor-Independent Transcription in Heregulin-Stimulated MCF-7 Cells
